propionate kinase
KEGG ortholog K19697
Symbol: pduW
EC: 2.7.2.15

[Reactions catalysed]
ATP + Propanoate <=> ADP + Propanoyl phosphate (R01353)

[Pathways]
Propanoate metabolism (map00640)
Metabolic pathways (map01100)

[Functional classification]
Enzymes > 2. Transferases > 2.7  Transferring phosphorus-containing groups > 2.7.2  Phosphotransferases with a carboxy group as acceptor > 2.7.2.15  propionate kinase

[Cross-references]
COG: COG0282
GO: 0008980

[References]
Bobik TA et al. The propanediol utilization (pdu) operon of Salmonella enterica serovar Typhimurium LT2 includes genes necessary for formation of polyhedral organelles involved in coenzyme B(12)-dependent 1, 2-propanediol degradation. J Bacteriol 181:5967-75 (1999) doi:10.1128/JB.181.19.5967-5975.1999
